geranylgeranylacetone
Mus musculus, Comparative Toxicogenomics Database, MeSH C031049

Geranylgeranylacetone results in increased expression of protein:
- Dlg1, Hsf1, Kcna5 (PMID 21232033)

Geranylgeranylacetone results in increased expression of mRNA:
- Dlg1 (PMID 21232033)

Interactions in context:
- geranylgeranylacetone inhibits the reaction [Bleomycin results in decreased expression of CDH1 mRNA] (PMID 37307957)
- geranylgeranylacetone inhibits the reaction [Bleomycin results in decreased expression of CDH1 protein] (PMID 37307957)
- geranylgeranylacetone inhibits the reaction [Bleomycin results in increased expression of COL1A1 mRNA] (PMID 37307957)
- geranylgeranylacetone inhibits the reaction [Bleomycin results in increased expression of COL1A1 protein] (PMID 37307957)
- geranylgeranylacetone inhibits the reaction [Bleomycin results in increased expression of COL1A2 mRNA] (PMID 37307957)
- geranylgeranylacetone inhibits the reaction [Bleomycin results in increased expression of COL1A2 protein] (PMID 37307957)
- geranylgeranylacetone promotes the reaction [[HSF1 protein binds to DLG1 promoter] which results in increased expression of DLG1 mRNA] (PMID 21232033, 21232033)
- Niacinamide inhibits the reaction [geranylgeranylacetone results in increased expression of DLG1 mRNA] (PMID 21232033)
- Resveratrol promotes the reaction [geranylgeranylacetone results in increased expression of DLG1 mRNA] (PMID 21232033)
- geranylgeranylacetone inhibits the reaction [Bleomycin results in increased expression of FN1 mRNA] (PMID 37307957)
- geranylgeranylacetone inhibits the reaction [Bleomycin results in increased expression of FN1 protein] (PMID 37307957)
- HSF1 protein affects the susceptibility to geranylgeranylacetone (PMID 17189318)
- geranylgeranylacetone promotes the reaction [Bleomycin results in increased expression of HSPA1A mRNA] (PMID 37307957)
- geranylgeranylacetone promotes the reaction [Ethanol results in increased expression of HSPA1A protein] (PMID 17189318)
- geranylgeranylacetone promotes the reaction [Bleomycin results in increased expression of HSPA1B mRNA] (PMID 37307957)
- [Tetrachlorodibenzodioxin co-treated with geranylgeranylacetone] results in increased expression of HSPA1B mRNA (PMID 15340226)
- [Tetrachlorodibenzodioxin co-treated with geranylgeranylacetone] results in increased expression of HSPA1B protein (PMID 15340226)
- geranylgeranylacetone inhibits the reaction [Bleomycin results in increased expression of NOX4 mRNA] (PMID 37307957)
- geranylgeranylacetone inhibits the reaction [Bleomycin results in increased expression of RELA mRNA] (PMID 37307957)
- geranylgeranylacetone inhibits the reaction [Bleomycin results in increased expression of VIM mRNA] (PMID 37307957)
- geranylgeranylacetone inhibits the reaction [Bleomycin results in increased expression of VIM protein] (PMID 37307957)
